# SmcR regulon

Organism: Vibrio vulnificus YJ016
Source: CollecTF

Activated targets (1):
- VVA1465: site AAGAAAAAGCACAATTTTAT at NC_005140.1:1611949-1611968, ChIP-PCR, DNA-array expression analysis, EMSA, Motif-discovery, qRT-PCR [RNA], Site directed mutagenesis, PMID 20110369

Regulator gene: Q7MHU7
